Vps18 (MGI:MGI:2443626)
GO-CAM causal activity model. Organism: Mus musculus.

Annotated activities:
- Vps18 has actin binding [direct assay: PMID 14668490]
- Vps18 acts causally upstream of or within symbiont entry into host cell [mutant phenotype: PMID 24550300]
- Vps18 acts causally upstream of or within endosome organization [direct assay: PMID 14668490]
- Vps18 has protein binding; input Vti1b [physical interaction: PMID 14668490]
- Vps18 has protein binding; input Vps39 [physical interaction: PMID 14668490]
- Vps18 has protein binding; input Vps16 [physical interaction: PMID 14668490]
- Vps18 has protein binding; input Vps45 [physical interaction: PMID 14668490]
- Vps18 has protein binding; input Stx6 [physical interaction: PMID 14668490]
- Vps18 has protein binding; input Hook1 [physical interaction: PMID 14668490]
- Vps18 has protein binding; input Vps11 [physical interaction: PMID 14668490]
- Vps18 has protein binding; input Vps41 [physical interaction: PMID 14668490]
- Vps18 has protein binding; input Stx7 [physical interaction: PMID 14668490]
- Vps18 has protein binding; input Vamp8 [physical interaction: PMID 14668490]
- Vps18 has protein binding; input Stx12 [physical interaction: PMID 14668490]
Other statements:
- Vps18 (located in actin filament) [direct assay: PMID 14668490]
- Vps18 (located in early endosome) [direct assay: PMID 14668490]